# Xanthurenic acid + H2O <=> 4-(2-Amino-3-hydroxyphenyl)-2,4-dioxobutanoate
KEGG reaction R03954

Equation
Xanthurenic acid + H2O <=> 4-(2-Amino-3-hydroxyphenyl)-2,4-dioxobutanoate

Compounds
* H2O (C00001, H2O)
* Xanthurenic acid (C02470, C10H7NO4)
* 4-(2-Amino-3-hydroxyphenyl)-2,4-dioxobutanoate (C05645, C10H9NO5)

Substrate-product pairs
* Xanthurenic acid / 4-(2-Amino-3-hydroxyphenyl)-2,4-dioxobutanoate (RC00930)

Pathways
* Tryptophan metabolism (map00380)

Enzymes
* kynurenine---glyoxylate transaminase (EC 2.6.1.63)
* kynurenine---oxoglutarate transaminase (EC 2.6.1.7)

Comment
* spontaneous
* the second step of two-step reaction (see R04171+R03954 / R12693, R12694+R03954)

Cross-references
* RHEA: 65895
